MAP3K3
Type: protein
Organism: Homo sapiens
Identifier: Q99759
Protein name: Mitogen-activated protein kinase kinase kinase 3

Targets:
- MAP3K3 up-regulates MAP2K6 (indirect). PMID 10347227
- MAP3K3 up-regulates the activity of MAP2K4 by binding. PMID 9162092
- MAP3K3 stabilizes WDR62 by binding. PMID 30566428
- MAP3K3 up-regulates the activity of IKBKB by phosphorylation at Ser177, Ser181. PMID 14636585
- MAP3K3 up-regulates the activity of MAP2K3 by phosphorylation at Ser218. PMID 9162092
- MAP3K3 up-regulates MAP2K5 by phosphorylation. PMID 12912994
- MAP3K3 up-regulates MAP3K3 by phosphorylation at Ser526. PMID 16407301
- MAP3K3 up-regulates RCAN1 by phosphorylation at Ser167. PMID 12809556, PMID 16126726
- MAP3K3 up-regulates the activity of SQSTM1 by phosphorylation at Thr269, Ser272. PMID 26279575